# Diisopropyl adipate
KEGG compound C14523

[Properties]
- Formula: C12H22O4
- Exact mass: 230.1518
- Mol weight: 230.3007

[Cross-references]
- CAS: 6938-94-9
- PubChem: 17395523
- ChEBI: 34711
- NIKKAJI: J14.488F
